# The Voltage-gated Ion Channel (VIC) Superfamily (TC 1.A.1) (part 5 of 6)

Transporter Classification Database family. Class 1: Channels/Pores; subclass 1.A: α-Type Channels. Superfamily: VIC Superfamily. 287 transport systems.

1.A.1.11.30  TPC calcium channel protein with two transmembrane domains of 6 TMSs each (720 aas and 12 TMSs) (Wheeler and Brownlee 2008).
Example: TPC of Physcomitrella patens [Viridiplantae, Streptophyta]
Substrates: calcium(2+)
Protein: A9RNL0 - Predicted protein - Physcomitrella patens subsp. patens (Moss) - 12 TMS

1.A.1.11.31  Voltage-sensitive calcium channel (VSCC), CAV1.3, encoded by the CACNA1D gene, of 2161 aas and 24 TMSs (Singh et al. 2008). CaV1.3-R990H channels conduct omega-currents at hyperpolarizing potentials, but not upon membrane depolarization compared with wild-type channels (Monteleone et al. 2017). A CACNA1D de novo mutation causes a severe neurodevelopmental disorder (Hofer et al. 2020). Snapin (a synaptic junction complex (see TC# 1.F.1.1.1) directly interacts with the C-terminal extension (long) of Cav1.3L, leading to up-regulation of Cav1.3L channel activity via facilitating channel opening probability (Jeong et al. 2021). Germline gain-of-function missense variants in the Cav1.3 alpha1-subunit (CACNA1D gene) confer high risk for a severe neurodevelopmental disorder (Török et al. 2023). The leucine-rich repeat kinase 2 variant LRRK2G2019S up-regulates the L-type (CaV1.3) calcium channel via the CaVβ3 subunit: possible role in the pathogenesis of Parkinson's Disease (Sandoval et al. 2025). CACNA1D is an FASP (familial advanced sleep phase), a heritable human sleep trait characterized by early sleep onset and offset times). The gene has altered entrainment (human circadian regulation) (Webb et al. 2025).
Example: CAv1.3 of Homo sapiens [Bacteria, Metazoa, Chordata]
Protein: CACNA1D (Q01668) - Voltage-dependent L-type calcium channel subunit alpha-1D - Homo sapiens (Human) - 17 TMS - Membrane / Multi-pass membrane protein
Structures: 3LV3

1.A.1.11.32  Pore-forming, alpha-1S subunit of the voltage-gated calcium channel, of 1873 aas and 24 TMSs, Cav1.1; CACNA1S; CACN1; CACH1; CACNL1A3, that gives rise to L-type calcium currents in skeletal muscle. Calcium channels containing the alpha-1S subunit play an important role in excitation-contraction coupling in skeletal muscle via their interaction with RYR1, which triggers Ca2+ release from the sarcplasmic reticulum and ultimately results in muscle contraction. Long-lasting (L-type) calcium channels belong to the 'high-voltage activated' (HVA) group (Jiang et al. 2018). The 3-d structure of a bacterial homologue has been solved (Jiang et al. 2018). Mutations in arginly residues in the TMS4 voltage lead to increased leak currently that may be responsible for hypokalaemic periodic paralysis (Kubota et al. 2020). Mutations in the voltage sensor domain of CaV1.1, the alpha1S subunit of the L-type calcium channel in skeletal muscle cause hypokalemic periodic paralysis (HypoPP), and these mutations give rise to gating pore currents (Wu et al. 2021). The voltage-gated T-type calcium channel is modulated by kinases and phosphatases (Sharma et al. 2023). Advances in CaV1.1 gating, dealing with permeation and voltage-sensing mechanisms, have been reviewed (Bibollet et al. 2023). It is possible to prevent calcium leak associated with short-coupled polymorphic ventricular tachycardia in patient-derived cardiomyocytes (Sleiman et al. 2023). Far-infrared ameliorates Pb-induced renal toxicity via voltage-gated calcium channel-mediated calcium influx (Ko et al. 2023). Verapamil mitigates chloride and calcium bi-channelopathy in a myotonic dystrophy mouse model (Cisco et al. 2024). Traditional chinese medicine YangxinDingji alleviates arrhythmias through inhibition of sodium and L-type calcium channels (Qiu et al. 2025).
Example: Cav1.1 of Homo sapiens [Metazoa, Chordata]
Protein: CACNA1S (Q13698) - Voltage-dependent L-type calcium channel subunit alpha-1S - Homo sapiens (Human) - 18 TMS - Cell membrane / Multi-pass membrane protein
Structures: 2VAY, 6B27

1.A.1.11.33  Calcium channel protein of 2556 aas and 24 TMSs. Inhibited by 1,4-dihydrophyridines such as nifedipine (Tempone et al. 2009). The effects of nifedipine and calcium ions on cellular electrophysiology have been examined (Tsai et al. 2021).
Example: Ca2+ channel of Leishmania donovani [Eukaryota, Euglenozoa]
Protein: E9BQK4 - Calcium channel protein, putative - Leishmania donovani (strain BPK282A1) - 21 TMS

1.A.1.11.34  Calcium channel of 913 aas and 12 TMSs. Ca2+ channels in trophozoites are inhibited by Amlodipine (Baig et al. 2013).
Example: Calcium channel of Acanthamoeba castellanii [Eukaryota, Discosea]
Substrates: calcium ion
Protein: ACA1_167020 (L8H0U0) - Transporter, cation channel family protein - Acanthamoeba castellanii str. Neff - 12 TMS

1.A.1.11.35  Calcium channel of 2725 aas and 24 TMSs. T. cruzi calcium channels are inhibited by fendiline and bepridil (Reimão et al. 2011).
Example: Ca2+ channel of Trypanosoma cruzi [Eukaryota, Euglenozoa]
Substrates: calcium ion
Protein: Q4DZ99 - Calcium channel protein, putative - Trypanosoma cruzi (strain CL Brener) - 22 TMS

1.A.1.11.36  Two pore segment channel 1 of 790 aas and 12 TMSs in a 3 + 3 (N-terminal half) + 2 + 2 + 2 (C-terminal half) TMS arrangement. In the trunk of developing zebrafish embryos, adjacent myotome blocks transmit contractile force via myoseptal junctions (MJs), dynamic structures that connect the actin cytoskeleton of skeletal muscle cells to extracellular matrix components via transmembrane protein complexes in the sarcolemma. Rice et al. 2022 reported that the endolysosomal ion channel, TPC1, generates highly localized, non-propagating Ca2+ transients that play a distinct and required role in the capture and attachment of superficial slow skeletal muscle cells (SMCs) at MJs. Disruption of the tpcn1 gene resulted in abnormal MJ phenotypes including SMCs detaching from or crossing the myosepta. TPC1-decorated endolysosomes are dynamically associated with MJs in a microtubule-dependent manner, and attenuating tpcn1 expression or function disrupted endolysosomal trafficking and resulted in an abnormal distribution of beta-dystroglycan (a key transmembrane component of the dystrophin-associated protein complex). Thus, localized TPC1-generated Ca2+ signals facilitate essential endolysosomal trafficking and membrane contact events, which help form and maintain MJs following the onset of SMC contractile activity (Rice et al. 2022).
Example: TPC1 of Danio rerio (Zebrafish) (Brachydanio rerio) [Eukaryota, Metazoa, Chordata]
Substrates: calcium(2+)
Protein: F1R4Z3 - Two pore segment channel 1 - Danio rerio (Zebrafish) - 12 TMS

1.A.1.11.37  Cav3.1 calcium channel of 2377 aas and 24 TMSs. Voltage-sensitive calcium channels (VSCC) mediate the entry of calcium ions into excitable cells and are also involved in a variety of calcium-dependent processes, including muscle contraction, hormone or neurotransmitter release, gene expression, cell motility, cell division and cell death. Thalamic CaV3.1 T-channels play a role in fear conditioning (Timic Stamenic et al. 2025).
Example: Cav3.1 of Homo sapiens [None, Metazoa, Chordata]
Substrates: calcium(2+)
Protein: CACNA1G (O43497) - Voltage-dependent T-type calcium channel subunit alpha-1G - Homo sapiens (Human) - 18 TMS - Cell membrane / Multi-pass membrane protein

1.A.1.11.164  domain-type voltage-gated ion channel, α-1 subunit NCA-2 (Jospin et al., 2007) (dependent on Unc-80 (3225aas; CAB042172) for proper localization).AnimalsNCA-2 of Caenorhabditis elegans (Q06AY4)

1.A.1.12.1  Paramecium bursaria Chlorella virus 1 (PBCV-1) K+ channel, Kcv1. (The viral-encoded K+ channel inserts into the host membrane to aid ejection of DNA from the viral particle into the cytoplasm (Neupartl et al., 2007)). It may mediate host cell membrane depolarization and K+ loss (Agarkova et al., 2008; Balss et al., 2008) (Reviewed by Thiel et al., 2010).
Example: Kcv1 K+ channel of Chlorella virus PBCV-1 [Virus]
Substrates: potassium(1+)
Protein: A250R (Q84568) - Potassium channel protein kcv - Paramecium bursaria Chlorella virus 1 (PBCV-1) - 2 TMS - Membrane / Multi-pass membrane protein
PMIDs: 8614977, 10544099, 11021991, 14762169
Pfam: PF07885

1.A.1.12.2  Acanthocystis turfacea chlorella virus cation (K+)-preferring channel, ATCV1 (82aas) (Gazzarrini et al., 2009).
Example: ATCV1 of Acanthocystis turfacea chlorella virus (A7K9J5) [Algal virus]
Substrates: potassium(1+)
Protein: A7K9J5 - Putative uncharacterized protein Z585R - Acanthocystis turfacea Chlorella virus 1 - 2 TMS - Early endosome membrane / Multi-pass membrane protein
Pfam: PF07885

1.A.1.12.3  The viral K+ channel, Kesv (Balss et al., 2008).
Example: Kesv of Ectocarpus siliculosus virus 1 (Q8QN67) [Phaeovirus]
Substrates: potassium(1+)
Protein: Q8QN67 - EsV-1-223 - Ectocarpus siliculosus virus 1 - 4 TMS
Pfam: PF07885

1.A.1.12.4  Viral K+ channel of 96 aas and 2 TMSs, Kcv (Siotto et al. 2014). Mechanical perturbation of the N-terminus can be transmitted to the C-terminal channel gates (Hoffgaard et al. 2015).
Example: Kcv of Paramecium bursaria Chlorella virus [Viruses, Bamfordvirae, Nucleocytoviricota]
Substrates: potassium(1+)
Protein: M1I9Q3 - Potassium channel protein kcv - Paramecium bursaria Chlorella virus OR0704.2.2 - 3 TMS

1.A.1.12.5  Potassium ion channel protein of 86 aas and 2 TMSs (Greiner et al. 2018).
Example: K+ channel protein of Micromonas pusilla virus SP1 [Viruses, Bamfordvirae, Nucleocytoviricota]
Substrates: potassium(1+)
Protein: AET84893 - AET84893.1 hypothetical protein MPXG_00095 - Micromonas pusilla virus SP1 - 2 TMS

1.A.1.12.6  Potassium channel of 101 aas and 2 TMSs (Kukovetz et al. 2020).
Example: K+ channel of Rhizochromulina virus RhiV-SA1 [Viruses]
Substrates: sodium(1+), potassium(1+)
Protein: QOC69403.1 - putative potassium channel - Rhizochromulina virus RhiV-SA1 - 2 TMS

1.A.1.13.1  6TMS K+ channel (Munsey et al. 2002; Kuo et al., 2003). The kch gene, the only known potassium channel gene in E. coli, has the property to express both full-length Kch and its cytosolic domain (RCK) due to a methionine at position 240. The RCK domains form an octameric ring structure and regulate the gating of the potassium channels after having bound certain ligands. Several different gating ring structures have been reported for the soluble RCK domains. The octameric structure of Kch may be composed of two tetrameric full-length proteins through RCK interaction (Kuang et al. 2013). The RCK domains face the solution, and an RCK octameric gating ring arrangement does not form under certain conditions (Kuang et al. 2015).
Example: Kch of E. coli [Bacteria, Pseudomonadota]
Substrates: potassium(1+)
Protein: kch (P31069) - Voltage-gated potassium channel Kch - Escherichia coli (strain K12) - 7 TMS - Cell inner membrane / Multi-pass membrane protein
Structures: 1ID1
PMIDs: 8170937, 9097039, 9278503, 16738553, 15919996, 11301020
Pfam: PF07885, PF02254

1.A.1.13.2  2 TMS ( P-loop) Ca2+-gated K+ channel, MthK (see Jiang et al., 2002 for the crystal structure, and Parfenova et al., 2006 for mutations affecting open probability). For the studies of ion permeation and Ca2+ blockage, see Derebe et al., 2011. (structures: 3LDD_A and 2OGU_A.). Voltage-dependent K+ channels including MthK which lacks a canonical voltage sensor can undergo a gating process known as C-type inactivation, which involves entry into a nonconducting state through conformational changes near the channel's selectivity filter (Thomson and Rothberg, 2010). C-type inactivation may involve movements of transmembrane voltage sensor domains. In the absence of Ca2+, a single structure in a closed state was observed by cryoEM that was highly flexible with large rocking motions of the gating ring and bending of pore-lining helices (Fan et al. 2020). In Ca2+-bound conditions, several open-inactivated conformations were present with the different channel conformations being distinguished by rocking of the gating rings with respect to the transmembrane region. In all conformations displaying open channel pores, the N-terminus of one subunit of the channel tetramer sticks into the pore and plugs it. Deletion of this N terminus led to non-inactivating channels with structures of open states without a pore plug, indicating that this N-terminal peptide is responsible for a ball-and-chain inactivation mechanism (Fan et al. 2020). Lipid-protein interactions influence the conformational equilibrium between two states of the channel that differ according to whether a TMS has a kink. Two key residues in the kink region mediate crosstalk between two gates at the selectivity filter and the central cavity, respectively. Opening of one gate eventually leads to closure of the other (Gu and de Groot 2020). Activation of MthK is exquisitely regulated by temperature (Jiang et al. 2020).
Example: MthK of Methanothermobacter thermoautotrophicus (Methanobacterium thermoautotrophicum)(O27564) [Archaea, Euryarchaeota]
Substrates: potassium(1+)
Protein: mthK (O27564) - Calcium-gated potassium channel MthK - Methanothermobacter thermautotrophicus (strain ATCC 29096 / DSM 1053 / JCM 10044 / NBRC 100330 / Delta H) (Methanobacterium thermoautotrophicum) - 2 TMS - Cell membrane / Multi-pass membrane protein
Structures: 1LNQ, 2AEF, 2AEJ, 2AEM, 2FY8, 2OGU, 3KXD, 3LDC, 3LDD, 3LDE, 3OUS, 3R65, 3RBX, 3RBZ, 4EI2, 4HYO, 4HZ3, 4L73, 4L74, 4L75, 4L76, 4QE7, 4QE9, 4RO0, 6OLY, 6U5N, 6U5P, 6U5R, 6U68, 6U6D, 6U6E, 6U6H, 6UWN, 6UX4, 6UX7, 6UXA, 6UXB
PMIDs: 9371463, 12037559
Pfam: PF07885, PF02080, PF02254

1.A.1.13.3  Divalent cation (Ca2+, Mg2+, Mn2+, Ni2+)-activated K+ channel, TuoK (contains a RCK domain) (Parfenova et al., 2007)
Example: TuoK of Thermoplasma volcanium (Q979Z2) [Archaea]
Substrates: calcium(2+), magnesium(2+), manganese(2+), nickel(2+)
Protein: tvoK (Q979Z2) - Calcium-gated potassium channel TvoK - Thermoplasma volcanium (strain ATCC 51530 / DSM 4299 / JCM 9571 / NBRC 15438 / GSS1) - 3 TMS - Membrane / Multi-pass membrane protein
PMIDs: 11121031
Pfam: PF07885, PF02254

1.A.1.13.4  The Biofilm-inducing putative K+ channel, BikC or YugO (Prindle et al. 2015). BikC has an N-terminal 2 TMS + P-loop channel domain and a C-terminal NADB_Rossman superfamily domain (TrkA domain). YugO is in a two cistronic operon where Mistic (MstX; 9.A.66; Debnath et al., 2011; Roosild et al., 2005) is encoded by the gene that precedes yugO. Both play a role in biofilm formation, probably by functioning together (Lundberg et al. 2013; Marino et al. 2015). These K+ channels in bacterial biofilms provide an active, long-range electrical signalling for cellular communities (Prindle et al. 2015). Metabolic co-dependency gives rise to collective electrical oscillations in biofilms (Liu et al. 2015). This oscillatory electrical signalling, due to periodic release of K+, giving rise to K+ gradients, increasing as swimming cells approach the biofilm that generates the gradiens, allows cells of the same and different speices to find and then incorporate themselves into existing biofilms (Humphries et al. 2017).
Example: BikC of Bacillus subtilis (Q795M8) [Bacteria, Bacillota]
Substrates: potassium(1+)
Protein: yugO (Q795M8) - Putative potassium channel protein YugO - Bacillus subtilis (strain 168) - 3 TMS - Cell membrane / Multi-pass membrane protein
PMIDs: 9274030, 9384377
Pfam: PF07885, PF02254

1.A.1.13.5  Putative 2 TMS ion channel protein (N-terminus) with C-terminal TrkA_N (NADB Rossman) domain.
Example: Ion channel protein of Streptomyces coelicolor [Bacteria, Actinomycetota]
Substrates: ion
Protein: Q9XA52 - Putative ion channel membrane protein - Streptomyces coelicolor (strain ATCC BAA-471 / A3(2) / M145) - 2 TMS

1.A.1.13.6  Ca2+-activated K+ channel, SynCaK. Functions in the regulation of photosynthesis (Checchetto et al. 2013; Checchetto et al. 2013).
Example: K+ channel of Synechocystis PCC6803 [Bacteria, Cyanobacteriota]
Substrates: potassium(1+)
Protein: P74405 - Potassium channel - Synechocystis sp. (strain PCC 6803 / Kazusa) - 4 TMS

1.A.1.13.7  Putative K+ channel, TrkA1, of 365 aas and 2 N-terminal TMSs, with a C-terminal NAD binding domain.
Example: K+ channel of Synechocystis PCC6803 [Bacteria, Cyanobacteriota]
Substrates: potassium(1+)
Protein: P73132 - Potassium channel - Synechocystis sp. (strain PCC 6803 / Kazusa) - 4 TMS

1.A.1.13.8  Potassium channel protein, MjK1 of 333 aas and 6 TMSs. Seems to conduct potassium at low membrane potentials (Hellmer and Zeilinger 2003). Also called TrkA3, a Trk channel with a C-terminal NAD-binding domain.
Example: MjK1 of Methanocaldococcus jannaschii (Methanococcus jannaschii) [Archaea, Euryarchaeota]
Substrates: potassium(1+)
Protein: MJ0138.1 (Q57604) - Potassium channel protein 1 - Methanocaldococcus jannaschii (strain ATCC 43067 / DSM 2661 / JAL-1 / JCM 10045 / NBRC 100440) (Methanococcus jannaschii) - 3 TMS

1.A.1.13.9  K+ channel of 387 aas and 2 TMSs, KchA. KchA is essential for growth at low concentrations of K+. This K+ uptake system is essential for gastric colonization and the persistence of H. pyloriin the stomach (Stingl et al. 2007). This protein is of the two-transmembrane RCK (regulation of K+ conductance) domain family (Stingl et al. 2007).
Example: KchA of Helicobacter pylori [Bacteria, Campylobacterota]
Substrates: potassium(1+)
Protein: E8QNY4 - Putative potassium channel protein - Helicobacter pylori (strain Lithuania75) - 2 TMS

1.A.1.13.10  K+ channel protein with 343 aas and 2 N-terminal TMSs, MjK2. Binding of the MjK2 RCK domain to membranes takes place via an electrostatic interaction with anionic lipid surfaces (Ptak et al. 2005).
Example: MjK2 of Methanocaldococcus jannaschii (Methanococcus jannaschii) [Archaea, Euryarchaeota]
Substrates: potassium(1+), rubidium(1+)
Protein: MJ1357 (Q58752) - Probable potassium channel protein 2 - Methanocaldococcus jannaschii (strain ATCC 43067 / DSM 2661 / JAL-1 / JCM 10045 / NBRC 100440) (Methanococcus jannaschii) - 2 TMS - Cell membrane / Multi-pass membrane protein

1.A.1.13.16  TMS K+ channel (Kuo et al., 2003)Gram-negative bacteriaKch of E. coli

1.A.1.13.26  TMS Ca2+-gated K+ channel, MthK (see Jiang et al., 2002 for the crystal structure, and Parfenova et al., 2006 for mutations affecting open probability)ArchaeaMthK of Methanothermobacter thermoautotrophicus (O27564)

1.A.1.14.1  Voltage-activated, Ca2+ channel blocker-inhibited, Na+ channel, NaChBac (Ren et al., 2001; Zhao et al., 2005). Forms a tetrameric structure (Nurani et al, 2008)Gram-positive bacteriaNaChBac of Bacillus halodurans
Substrates: calcium(2+)
Protein: Q9KCR8 - NaChBac aka BH1501 - Bacillus halodurans - 5 TMS - Mitochondrion outer membrane / Multi-pass membrane protein
Structures: 6VWX, 6VX3, 6VXO, 6W6O
PMIDs: 11058132
Pfam: PF00520

1.A.1.14.2  Voltage-gated Na+ channel, NavPZ (Koishi et al., 2004)Gram-negative bacteriaNavPZ of Paracoccus zeaxanthinifaciens (CAD24429)
Substrates: sodium(1+)
Protein: Q8L1H6 - CcaA protein - Paracoccus zeaxanthinifaciens - 4 TMS - Apical cell membrane / Multi-pass membrane protein
PMIDs: 12384294
Pfam: PF00520

1.A.1.14.3  Na+ channel, NavBP, involved in motility, chemotaxis and pH homeostasis (Ito et al., 2004). NavBP colocalizes with a methyl-accepting chemotaxis protein (MCP) at the cell poles (Fujinami et al., 2007). BacteriaNavBP of Bacillus pseudofirmus (AAT21291)
Substrates: sodium(1+)
Protein: Q6U8D0 - Sodium channel - Bacillus pseudofirmus - 4 TMS - Cell membrane / Multi-pass membrane protein
PMIDs: 15243157
Pfam: PF00520

1.A.1.14.4  Voltage-gated Na+ channel, VGSC (Koishi et al., 2004)ProteobacteriaVGSC of Silicibacter pomeroyi (56676695)
Substrates: sodium(1+)
Protein: Q6TMY8 - SPO0030 - Silicibacter pomeroyi - 6 TMS - Membrane / Multi-pass membrane protein
PMIDs: 11743207, 15602564
Pfam: PF00520

1.A.1.14.5  Voltage-gated Na+ channel, NavCh or NavAb. The 3d-structure is known (3ROW; Payandeh et al., 2011; 4MW3A-D; 4+ selectivity through partial dehydration of Na+ via its direct interaction with conserved glutamate side chains). The pore is preferentially occupied by two ions, which can switch between different configurations by crossing low free-energy barriers (Furini and Domene, 2012). Jiang et al. 2018 presented high-resolution structures of NavAb with the analogous gating-charge mutations that have similar functional effects as in the human channels that cause hypokalaemic and normokalaemic periodic paralysis. Wisedchaisri et al. 2019 presented a cryo-EM structure of the resting state and a complete voltage-dependent gating mechanism via the voltage sensor (VS). The S4 segment of the VS is drawn intracellularly, with three gating charges passing through the transmembrane electric field. This movement forms an elbow connecting S4 to the S4-S5 linker, tightens the collar around the S6 activation gate, and prevents its opening. This structure supports the classical "sliding helix" mechanism of voltage sensing and provides a complete gating mechanism for voltage sensor function, pore opening, and activation-gate closure based on high-resolution structures of a single sodium channel protein (Wisedchaisri et al. 2019). (see also TC#s 1.A.1.10.4 and 1.A.1.11.32). The transport reaction catalyzed by NavCh is: Na+ (in) ⇌ Na+ (out)
Example: NavCh of Arcobacter butzleri (A8EVM5) [Bacteria, Campylobacterota]
Substrates: sodium(1+)
Protein: A8EVM5 - Ion transport protein - Arcobacter butzleri (strain RM4018) - 5 TMS
Structures: 3RVY, 3RVZ, 3RW0, 4EKW, 4MS2, 4MTF, 4MTG, 4MTO, 4MVM, 4MVO, 4MVQ, 4MVR, 4MVS, 4MVU, 4MVZ, 4MW3, 4MW8, 5EK0, 5KLB, 5KLG, 5KLS, 5KMD, 5KMF, 5KMH, 5VB2, 5VB8, 5YUA, 5YUB, 5YUC, 6C1E, 6C1K, 6C1M, 6C1P, 6JUH, 6KE5, 6KEB, 6MVV, 6MVW, 6MVX, 6MVY, 6MWA, 6MWB, 6MWD, 6MWG, 6N4Q, 6N4R, 6P6W, 6P6X, 6P6Y
PMIDs: 18159241, 21743477
Pfam: PF00520

1.A.1.14.6  Bacterial voltage-gated sodium channel, Nav. 3-d crystal structures of vaious conformations are known (4P_3A A-D; 4PA7_A-D; 4P9P_A-D. etc.) (McCusker et al. 2012). It has its internal cavity accessible to the cytoplasmic surface as a result of a bend/rotation about a central residue in the carboxy-terminal TMS that opens the gate to allow entry of hydrated sodium ions. The molecular dynamics of ion transport through the open conformation has been analyzed (Ulmschneider et al. 2013). The C-terminal four helix coiled coil bundle domain couples inactivation with channel opening, depedent on the negatively charged linker region (Bagnéris et al. 2013). A NaVSp1-specific S4-S5 linker peptide induced both an increase in NaVSp1 current density and a negative shift in the activation curve, consistent with the S4-S5 linker stabilizing the open state (Malak et al. 2020).
Example: Nav of Magnetococcus marinus (also called sp. strain MC-1) [Bacteria, Pseudomonadota]
Substrates: sodium(1+)
Protein: A0L5S6 - Ion transport protein - Magnetococcus sp. (strain MC-1) - 4 TMS
Structures: 3ZJZ, 4CBC, 4F4L, 4OXS, 4P2Z, 4P30, 4P9O, 4P9P, 4PA3, 4PA4, 4PA6, 4PA7, 4PA9, 4X88, 4X89, 4X8A, 5BZB, 5HVD, 5HVX

1.A.1.14.7  Tetrameric 6 TMS subunit Na+ channel protein, NaV. Two low resolution cyroEM structures revealed two conformations reconstituted in lipid bilayers (Tsai et al. 2013). Despite a voltage sensor arrangement identical with that in the activated form, Tsai et al. 2013 observed two distinct pore domain structures: a prominent form with a relatively open inner gate, and a closed inner-gate conformation similar to the first prokaryotic Nav structure. Structural differences, together with mutational and electrophysiological analyses, indicated that widening of the inner gate was dependent on interactions among the S4-S5 linker, the N-terminal part of S5 and its adjoining part in S6, and on interhelical repulsion by a negatively charged C-terminal region subsequent to S6 (Tsai et al. 2013).
Example: Nav of Caldalkalibacillus thermarum [Bacteria, Bacillota]
Substrates: sodium(1+)
Protein: F5L478 - Ion transport protein - Caldalkalibacillus thermarum TA2.A1 - 5 TMS
Structures: 4BGN

1.A.1.14.8  Voltage-gated Na+ channel, Nsv, of 277 aas and 6 TMSs with a structually defined C-terminal regulatory domain (Miller et al. 2016). Voltage-gated sodium channels (NaVs) are activated by transiting the voltage sensor from the deactivated to the activated state. Tang et al. 2017 identified peptide toxins stabilizing the deactivated VSM of bacterial NaVs. A cystine knot toxin, called JZTx-27, from the venom of the tarantula Chilobrachys jingzhao proved to be a high-affinity antagonist. JZTx-27 stabilizes the inactive form of the voltage sensor, thereby inhibiting channel activity (Tang et al. 2017). The chemistry of electrical signaling in sodium channels from bacteria has been reviewed (Catterall et al. 2024).
Example: Nsv of Bacillus alcalophilus [Bacillota]
Substrates: sodium(1+)
Protein: J8TM36 - Potassium ion channel transporter - Bacillus alcalophilus ATCC 27647 = CGMCC 1.3604 - 5 TMS

1.A.1.14.9  Bacterial type voltage-activated sodium channel of 718 aas, NaV.
Example: NaV of Phaeodactylum tricornutum [Eukaryota, Bacillariophyta]
Substrates: sodium(1+)
Protein: PHATR_43828 (B5Y4G4) - Bacterial type voltage activated sodium channel - Phaeodactylum tricornutum (strain CCAP 1055/1) - 4 TMS

1.A.1.15.1  6 TMS basolateral tracheal epithelial cell/voltage-gated, small conductance, K+ α-chain) [acts with the KCNE3 β-chain]. Mutations in human Kv7 genes lead to severe cardiovascular and neurological disorders such as the cardiac long QT syndrome and neonatal epilepsy (Haitin and Attali, 2008). KCNE3 can co-assemble with KCNQ1 (1.A.1.15.6) (Kang et al., 2010).
Example: KCNQ1 K+ channel of Mus musculus [Mammals]
Substrates: potassium(1+)
Protein: Kcnq1 (P97414) - Potassium voltage-gated channel subfamily KQT member 1 - Mus musculus (Mouse) - 6 TMS - Cell membrane / Multi-pass membrane protein
PMIDs: 15004216, 15489334, 8900282, 9618174
Pfam: PF00520, PF03520

1.A.1.15.2  6 TMS voltage-gated K+ channel, KCNQ2 (mutations cause benign familial neonatal convulsions (BNFC; epilepsy)) (forms homotetramers or heterotetramers with KCNQ3) (Soldovieri et al., 2006; Uehara et al., 2008)
Example: KCNQ2 K+ channel of Homo sapiens (O43526) [Mammals]
Substrates: potassium(1+)
Protein: KCNQ2 (O43526) - Potassium voltage-gated channel subfamily KQT member 2 - Homo sapiens (Human) - 6 TMS - Membrane / Multi-pass membrane protein
Structures: 5J03, 6FEG, 6FEH, 7CR0, 7CR1, 7CR2, 7CR3, 7CR4, 7CR7
OMIM: 121200, 602235
PMIDs: 9039501, 9425895, 9430594, 9836639, 9827540, 9677360, 11160379, 11780052, 15489334, 9872318, 10479678, 11034315, 10788442, 10684873, 10713961, 10908292, 10953053, 10713399, 10781098, 14759258, 10323247, 11175290, 11572947, 14534157, 12742592, 17872363, 15249611
Pfam: PF00520, PF03520, PF11956

1.A.1.15.3  6 TMS voltage-gated K+ channel, KCNQ3 (mutations cause benign familial neonatal convulsions (BNFC; epilepsy)) (forms homotetramers or heterotetramers with KCNQ2) (Soldovieri et al., 2006; Uehara et al., 2008)
Example: KCNQ3 K+ channel of Homo sapiens (O43525) [Mammals]
Substrates: potassium(1+)
Protein: KCNQ3 (O43525) - Potassium voltage-gated channel subfamily KQT member 3 - Homo sapiens (Human) - 6 TMS - Membrane / Multi-pass membrane protein
Structures: 5J03
OMIM: 121201, 602232
PMIDs: 9872318, 9425900, 9677360, 10479678, 11034315, 10788442, 10684873, 10713961, 10908292, 10953053, 10713399, 11159685, 17924679, 10852552, 14534157
Pfam: PF00520, PF03520, PF11956

1.A.1.15.4  6 TMS cell volume sensitive, voltage-gated K+ channel, KCNQ4 (mutations cause DFNA2, an autosomal dominant form of progressive hearing loss) (forms homomers or heteromers with KCNQ3) (localized to the basal membrane of cochlear outer hair cells and in several nuclei of the central auditory pathway in the brainstem). Four splice variants form heterotetramers; each subunit has different voltage and calmodulin-sensitivities (Xu et al., 2007)MammalsKCNQ4 K+ channel of Homo sapiens
Substrates: potassium(1+)
Protein: KCNQ4 (P56696) - Potassium voltage-gated channel subfamily KQT member 4 - Homo sapiens (Human) - 6 TMS - Basal cell membrane / Multi-pass membrane protein
Structures: 2OVC, 4GOW, 6B8L, 6B8M, 6B8N, 6B8P, 6N5W
OMIM: 600101, 603537
PMIDs: 10025409, 16710414, 10713961, 11245603, 10369879, 10571947, 10925378
Pfam: PF00520, PF03520

1.A.1.15.5  The KCNQ5 K+ channel (modulated by Zn2+, pH and volume change) (Jensen et al., 2005).AnimalsKCNQ5 of Mus musculus (Q9JK45)
Substrates: potassium(1+)
Protein: Kcnq5 (Q9JK45) - Potassium voltage-gated channel subfamily KQT member 5 - Mus musculus (Mouse) - 6 TMS - Membrane / Multi-pass membrane protein
PMIDs: 15963599, 16141072
Pfam: PF00520, PF03520

1.A.1.15.6  K+ voltage-gated channel, KQT-like subfamily; Kv7.1; KCNQ1 (regulated by KCNE peptides which affect voltage sensor equilibrium; Rocheleau and Kobertz, 2007). Almost 300 mutations of KCNQ1 have been identified in patients, and most are linked to the long QT syndrome (Peroz et al., 2008).AnimalsKCNQ1 of Homo sapiens (P51787)
Substrates: potassium(1+)
Protein: KCNQ1 (P51787) - Potassium voltage-gated channel subfamily KQT member 1 - Homo sapiens (Human) - 6 TMS - Cell membrane / Multi-pass membrane protein
Structures: 3BJ4, 3HFC, 3HFE, 4UMO, 4V0C, 6MIE, 6UZZ, 6V00, 6V01
OMIM: 192500, 220400, 607542, 607554, 609621
PMIDs: 9312006, 9799083, 10024302, 9108097, 8900283, 8528244, 9305853, 9323054, 10713961, 10654932, 10646604, 18165683, 10704188, 8872472, 8818942, 9024139, 9386136, 9272155, 9302275, 9570196, 9641694, 9781056, 9693036, 9482580, 9702906, 10090886, 10367071, 9927399, 10482963, 10220144, 10220146, 10409658, 10728423, 10973849, 12522251, 15159330
Pfam: PF00520, PF03520

1.A.1.15.7  Ion channel transporter of 296 aas and 5 putative TMSs.
Example: Ion channel of Mycoplasma sp. Pen4 [Bacteria, Mycoplasmatota]
Substrates: ion
Protein: WP_187469856.1 - ion transporter - Mycoplasma sp. Pen4 - 5 TMS

1.A.1.15.8  KCNQ1 of 647 aas and 6 TMSs. Xiong et al. 2022 characterized KCNQ1 which functions in shell biomineralisation of pearl oyster, Pinctada fucata martensii.
Example: KCNQ1 of Pinctada fucata martensii [Eukaryota, Metazoa, Mollusca]
Substrates: potassium(1+)
Protein: UIC73766.1 - voltage-gated potassium ion channel - Pinctada imbricata - 6 TMS

1.A.1.16.1  The small conductance Ca2+-activated K+ channel, SkCa2 (not inhibited by arachidonate) (activated by three small organic molecules, the 1-EBIO and N5309 channel enhancers and the DCEBIO channel modulation (Pedarzani et al., 2005)). It is inhibited by protonation of outer pore histidine residues (Goodchild et al., 2009). The same is true for SK3 (K(Ca) 2.3 (Q9UGI6)).
Example: SkCa2 of Homo sapiens [Mammals]
Protein: KCNN2 (Q9H2S1) - Small conductance calcium-activated potassium channel protein 2 - Homo sapiens (Human) - 7 TMS - Membrane / Multi-pass membrane protein
Structures: 5V02, 5V03, 5WBX, 5WC5, 6ALE
OMIM: 605879
PMIDs: 10991935, 14702039, 15489334
Pfam: PF02888, PF07885, PF03530

1.A.1.16.2  The intermediate conductance, Ca2+-activated K+ channel, hIK1 (inhibited by 1 μM arachidonate which binds in the pore; Hamilton et al., 2003)MammalshIK1 of Homo sapiens (AAC23541)
Substrates: potassium(1+)
Protein: KCNN4 (O15554) - Intermediate conductance calcium-activated potassium channel protein 4 - Homo sapiens (Human) - 6 TMS - Membrane / Multi-pass membrane protein
Structures: 6CNM, 6CNN, 6CNO, 6D42
OMIM: 602754
PMIDs: 9380751, 9326665, 9407042, 9693050, 10961988, 15489334, 10026195, 11425865, 15831468
Pfam: PF02888, PF07885, PF03530

1.A.1.16.3  Small conductance calcium-gated potassium (SK) channelAnimalsSK of Drosophila melanogaster (Q7KVW5)
Substrates: potassium(1+)
Protein: SK (Q7KVW5) - Small conductance calcium-activated potassium channel protein - Drosophila melanogaster (Fruit fly) - 7 TMS - Membrane / Multi-pass membrane protein
PMIDs: 10731132, 12537572, 12537569, 17018572
Pfam: PF02888, PF07885, PF03530

1.A.1.16.4  Small conductance Ca2+-activated K+ channel, KCNL-2 of 672 aas. Plays a role in the rate of egg laying (Chotoo et al. 2013).
Example: KCNL-2 of Caenorhabditis elegans [Eukaryota, Metazoa, Nematoda]
Substrates: potassium(1+)
Protein: kcnl-2 (Q8I4G4) - Protein KCNL-2, isoform c - Caenorhabditis elegans - 6 TMS

1.A.1.16.5  Plasma membrane small conductance calcium-activated K+ channel of 396 aas, TSKCa; probably involved in immunoregulation (Cong et al. 2009).
Example: TSKCa of Psetta maxima (Turbot) (Pleuronectes maximus) [Eukaryota, Metazoa, Chordata]
Substrates: potassium(1+)
Protein: A4ZYA4 - Calcium activated potassium channel - Psetta maxima (Turbot) - 5 TMS

1.A.1.16.6  Small conductance calcium-activated K+ channel, KCNN1 or SK, of 543 aas and 6 TMSs. It is a druggable risk factor for opioid use disorder (OUD) (Kember et al. 2022).
Example: SK of Homo sapiens [Eukaryota, Metazoa, Chordata]
Substrates: potassium(1+)
Protein: KCNN1 (Q92952) - Small conductance calcium-activated potassium channel protein 1 - Homo sapiens (Human) - 6 TMS - Membrane / Multi-pass membrane protein